Organism: Nocardia farcinica (strain IFM 10152)

Sub-pathway: GMP from XMP (L-Gln route)
Step 1 of 1: GMP synthase [glutamine-hydrolyzing], gene guaA (NFA_8970), UniProt Q5Z1E9, EC 6.3.5.2
  XMP + L-glutamine + ATP + H2O = GMP + L-glutamate + AMP + diphosphate + 2 H(+) [RHEA:11680]
  Function: Catalyzes the synthesis of GMP from XMP.
  Evidence for the pathway: by sequence model

Pathway: GMP biosynthesis (purine metabolism) in Nocardia farcinica (strain IFM 10152).
